# Calretinin (gene CALB2, UniProt Q3ZBY3, BMDBP02755)

Organism: Bos taurus
Type: enzyme
General function: Involved in calcium ion binding
Specific function: Calretinin is a calcium-binding protein which is abundant in auditory neurons.

## Associated metabolites
Calcium